MNXR153432: 3-hydroxyacyl-CoA dehydratase (3-hydroxyoctanoyl-CoA)

Reaction: (3S)-hydroxyoctanoyl-CoA (MNXM1104724) = (2E)-octenoyl-CoA (MNXM1106007) + H2O (WATER)
Mass and charge balanced.
EC numbers: 4.2.1.17 (enoyl-CoA hydratase); 4.2.1.74 (medium-chain-enoyl-CoA hydratase)

The same reaction in each source database:
- BiGG ECOAH3 (3-hydroxyacyl-CoA dehydratase (3-hydroxyoctanoyl-CoA)): H2O H2O + Trans-Oct-2-enoyl-CoA = (S)-3-Hydroxyoctanoyl-CoA
- BiGG ECOAH3_1 ((S)-Hydroxyoctanoyl-CoA hydro-lyase): (S)-3-Hydroxyoctanoyl-CoA = H2O H2O + Trans-Oct-2-enoyl-CoA
- BiGG ECOAH3m (Enoyl-CoA hydratase (C8:0)): H2O H2O + Trans-Oct-2-enoyl-CoA = (S)-3-Hydroxyoctanoyl-CoA
- BiGG HMR_3095 (Enoyl Coenzyme A Hydratase): 3S-Hydroxy-Octanoyl Coenzyme A = H2O H2O + (2E)-Octenoyl Coenzyme A
- BiGG r0731 ((S)-Hydroxyoctanoyl Coenzyme A Hydro-Lyase): 3S-Hydroxy-Octanoyl Coenzyme A = H2O H2O + (2E)-Octenoyl Coenzyme A
- KEGG R04746 ((S)-hydroxyoctanoyl-CoA hydro-lyase): (S)-3-Hydroxyoctanoyl-CoA <=> trans-Oct-2-enoyl-CoA + H2O
- MetaCyc RXN-20678: (3S)-3-hydroxyoctanoyl-CoA <=> (2E)-oct-2-enoyl-CoA + H2O
- Rhea 31199: (3S)-hydroxyoctanoyl-CoA = (2E)-octenoyl-CoA + H2O
- SABIO-RK 4402: (S)-3-Hydroxyoctanoyl-CoA = H2O + trans-Oct-2-enoyl-CoA
- ModelSEED rxn03247 ((S)-Hydroxyoctanoyl-CoA hydro-lyase; 3-hydroxyacyl-CoA dehydratase (3-hydroxyoctanoyl-CoA); R04746; enoyl-CoA hydratase (C8:0); enoyl-CoA hydratase/isomerase family protein; enoyl-coa hydratase (c8:0)): (S)-Hydroxyoctanoyl-CoA = H2O + (2E)-Octenoyl-CoA
- ModelSEED rxn19663 (enoyl-CoA hydratase/isomerase family protein; (S)-Hydroxyoctanoyl-CoA hydro-lyase; 3-hydroxyacyl-CoA dehydratase (3-hydroxyoctanoyl-CoA); R_R04746_x; enoyl-CoA hydratase (C8:0); enoyl-coa hydratase (c8:0)): (S)-Hydroxyoctanoyl-CoA = H2O + (2E)-Octenoyl-CoA
- ModelSEED rxn34729 (enoyl-CoA hydratase (C8:0); (S)-Hydroxyoctanoyl-CoA hydro-lyase; 3-hydroxyacyl-CoA dehydratase (3-hydroxyoctanoyl-CoA); R_ECOAH3m; enoyl-CoA hydratase/isomerase family protein; enoyl-coa hydratase (c8:0)): (S)-Hydroxyoctanoyl-CoA = H2O + (2E)-Octenoyl-CoA
- VMH ECOAH3: (S)-3-Hydroxyoctanoyl-CoA => Water + trans-Oct-2-enoyl-CoA
- VMH HMR_3095: Water + (2E)-Octenoyl-CoA => (S)-Hydroxyoctanoyl-CoA
- VMH r0731: Water + (2E)-Octenoyl-CoA => (S)-Hydroxyoctanoyl-CoA
